# chebulagic acid Metabolism 1559277983 1589861306 (PW123890)

Organism: Homo sapiens
Category: Signaling

## Proteins
5'-nucleotidase (NT5E, P21589); Platelet-activating factor acetylhydrolase IB subunit alpha (PAFAH1B1, P43034); Ras-related C3 botulinum toxin substrate 1 (RAC1, P63000);   succinate:quinone oxidoreductase, FAD binding protein; Protein kinase C, brain isozyme; Aurora kinase A

## Genes in the diagram
AURKA

## Compounds and other labels in the diagram
 (2Z)-2-aminobut-2-enoate; 1,2-Diacyl-sn-glycerol;  2-(2-methylpyridin-3-yl)ethanol;  2-C-Methyl-D-erythritol-2,4-cyclodiphosphate; 	 3,5,7,9,11,13,15-Heptaoxo-hexadecanoyl-[acp]; 7,9,12-Octaketide intermediate 1; DNA-directed RNA polymerase omega protein; Guanosine triphosphate; Uric acid